An enzyme

This enzyme is Transferred to 4.4.1.42.
EC 3.13.2.2
Class: Hydrolases > Acting on carbon-sulfur bonds > Thioether and trialkylsulfonium hydrolases

[Comment]
* Transferred entry: S-adenosyl-L-methionine hydrolase (L-homoserine-forming). Now classified as EC 4.4.1.42, S-adenosyl-L-methionine lyase

[History]
* EC 3.13.2.2 created 1972 as EC 3.3.1.2, modified 1976, modified 2018, transferred 2022 to EC 3.13.2.2, deleted 2022
